# Cytochrome b-245 heavy chain (gene CYBB, UniProt P04839, HMDBP01763); also called CGD91-phox, Cytochrome b(558) subunit beta, Cytochrome b558 subunit beta, Heme-binding membrane glycoprotein gp91phox, NADPH oxidase 2, Neutrophil cytochrome b 91 kDa polypeptide, Superoxide-generating NADPH oxidase heavy chain subunit, gp91-1, gp91-phox, p22 phagocyte B-cytochrome

Organism: Homo sapiens
EC: 1.6.3.-
Location: Membrane; Multi-pass membrane protein
General function: Involved in oxidoreductase activity
Specific function: Critical component of the membrane-bound oxidase of phagocytes that generates superoxide. It is the terminal component of a respiratory chain that transfers single electrons from cytoplasmic NADPH across the plasma membrane to molecular oxygen on the exterior. Also functions as a voltage-gated proton channel that mediates the H(+) currents of resting phagocytes. It participates in the regulation of cellular pH and is blocked by zinc
Domains: FAD_binding_8 (PF08022), Ferric_reduct (PF01794), NAD_binding_6 (PF08030)

## Pathways
Thyroid hormone synthesis (SMP00716); Tyrosine metabolism (map00350)

## Associated metabolites
FAD; Heme; NADPH

## Gene Ontology
Component: membrane; membrane part; cell part; intrinsic to membrane; integral to membrane
Function: iron ion binding; electron carrier activity; cation binding; fad or fadh2 binding; oxidoreductase activity; adenyl nucleotide binding; purine nucleoside binding; nucleoside binding; transition metal ion binding; catalytic activity; binding; metal ion binding; ion binding
Process: oxidation reduction; metabolic process

## References
PMID 19159218, PMID 14702039, PMID 15489334, PMID 2425263, PMID 12139950, PMID 3600768, PMID 9790760, PMID 3600769, PMID 10578014, PMID 2556453, PMID 1710153, PMID 8101486, PMID 7927345, PMID 8182143, PMID 8916969, PMID 9111587, PMID 9585602, PMID 9856476, PMID 9794433, PMID 9667376, PMID 10089913, PMID 9888386, PMID 10914676, PMID 11462241, PMID 11997083, PMID 15338276